Organism: Homo sapiens
Source: TCDB, family

Members (7):
- XK, XKR3, XKR4, XKR5, XKR8, XKR9, XKRX

Category: KX Blood-group Antigen (KXA)